# Acrania
Organism: Homo sapiens
Source: DisGeNet, disease

Members (28):
BHMT, CCL2, CECR2, CSF2, CYP1A2, FOLR1, FOLR2, FUZ, GHRL, GLI3, GRHL3, IFNG, INS, MTHFD1, MTHFR, NAT2, NPY1R, PAX3, PRSS8, PYY, RRM1, SKI, SPINT2, TBXT, VANGL1, VANGL2, ZIC2, ZIC5